C1c-C1c:*-*:C1b+C5a+C6a-C1b+C5a+C6a
KEGG reaction class RC02739 (atom-type changes at the reaction centre, the different atoms and the matched atoms)

Substrate-product pairs
  (2S)-Ethylmalonyl-CoA / (2R)-Ethylmalonyl-CoA

Reactions
  (2S)-Ethylmalonyl-CoA <=> (2R)-Ethylmalonyl-CoA (R09979)
